Novak1998-Model scenarios for evolution of the eukaryotic cell cycle. (BioModels MODEL2005040001)

Progress through the division cycle of present day eukaryotic cells is controlled by a complex network consisting of (i) cyclin-dependent kinases (CDKs) and their associated cyclins, (ii) kinases and phosphatases that regulate CDK activity, and (iii) stoichiometric inhibitors that sequester cyclin-CDK dimers. Presumably regulation of cell division in the earliest ancestors of eukaryotes was a considerably simpler affair. Nasmyth (1995) recently proposed a mechanism for control of a putative, primordial, eukaryotic cell cycle, based on antagonistic interactions between a cyclin-CDK and the anaphase promoting complex (APC) that labels the cyclin subunit for proteolysis. We recast this idea in mathematical form and show that the model exhibits hysteretic behaviour between alternative steady states: a Gl-like state (APC on, CDK activity low, DNA unreplicated and replication complexes assembled) and an S/M-like state (APC off, CDK activity high, DNA replicated and replication complexes disassembled). In our model, the transition from G1 to S/M ('Start') is driven by cell growth, and the reverse transition ('Finish') is driven by completion of DNA synthesis and proper alignment of chromosomes on the metaphase plate. This simple and effective mechanism for coupling growth and division and for accurately copying and partitioning a genome consisting of numerous chromosomes, each with multiple origins of replication, could represent the core of the eukaryotic cell cycle. Furthermore, we show how other controls could be added to this core and speculate on the reasons why stoichiometric inhibitors and CDK inhibitory phosphorylation might have been appended to the primitive alternation between cyclin accumulation and degradation.
Publication: Model scenarios for evolution of the eukaryotic cell cycle. | Novak B, Csikasz-Nagy A, Gyorffy B, Nasmyth K, Tyson JJ | Philosophical transactions of the Royal Society of London. Series B, Biological sciences , 12/ 1998 , Volume 353 , Issue 1378 , pages: 2063-2076 , PubMed ID: 10098216 | Department of Agricultural Chemical Technology, Technical University of Budapest, Hungary. [e-mail removed] | Progress through the division cycle of present day eukaryotic cells is controlled by a complex network consisting of (i) cyclin-dependent kinases (CDKs) and their associated cyclins, (ii) kinases and phosphatases that regulate CDK activity, and (iii) stoichiometric inhibitors that sequester cyclin-CDK dimers. Presumably regulation of cell division in the earliest ancestors of eukaryotes was a considerably simpler affair. Nasmyth (1995) recently proposed a mechanism for control of a putative, primordial, eukaryotic cell cycle, based on antagonistic interactions between a cyclin-CDK and the anaphase promoting complex (APC) that labels the cyclin subunit for proteolysis. We recast this idea in mathematical form and show that the model exhibits hysteretic behaviour between alternative steady states: a Gl-like state (APC on, CDK activity low, DNA unreplicated and replication complexes assembled) and an S/M-like state (APC off, CDK activity high, DNA replicated and replication complexes disassembled). In our model, the transition from G1 to S/M ('Start') is driven by cell growth, and the reverse transition ('Finish') is driven by completion of DNA synthesis and proper alignment of chromosomes on the metaphase plate. This simple and effective mechanism for coupling growth and division and for accurately copying and partitioning a genome consisting of numerous chromosomes, each with multiple origins of replication, could represent the core of the eukaryotic cell cycle. Furthermore, we show how other controls could be added to this core and speculate on the reasons why stoichiometric inhibitors and CDK inhibitory phosphorylation might have been appended to the primitive alternation between cyclin accumulation and degradation.

Format: SBML (L2V4)

Annotations: isDescribedBy (1 statement); PubMed 10098216; hasProperty (3 statements); Mathematical Modelling Ontology Ordinary differential equation model; Gene Ontology cell cycle; NCIt Cyclin-Dependent Kinase; hasTaxon (1 statement)